Glycogen synthase kinase-3 beta (GSK3B) signalling pathway map
GSK3β: role in therapeutic landscape and development of modulators. S Phukan, et al. Br J Pharmacol. 2010 May;160(1):1-19. PMC2860202, F1

Glycogen synthase kinase-3 beta (GSK3β) signalling pathway map. The interaction of GSK3β with different substrates along with its involvement in different disease causing pathway is shown. Also various cytosolic and nuclear substrates are also shown.

Automatic matches of the figure's words to Homo sapiens gene names (unchecked): MAPT, GYS2, GYS1
